barium chloride
Homo sapiens, Comparative Toxicogenomics Database, MeSH C024986

Interactions in context:
- barium chloride inhibits the reaction [TNF protein results in increased expression of F3 mRNA] (PMID 23305835)
- barium chloride inhibits the reaction [TNF protein results in increased expression of F3 protein] (PMID 23305835)
- barium chloride results in decreased activity of [KCNQ1 protein binds to KCNE1 protein] (PMID 16909339)

Effects on cell and tissue processes:
- barium chloride results in increased positive regulation of membrane depolarization, in HEK293 Cells (PMID 23054060)
- barium chloride promotes the reaction [Farnesol analog inhibits the reaction [Serotonin results in increased vasoconstriction]], in Umbilical Veins (PMID 37816450)
- barium chloride results in increased vasoconstriction, in Umbilical Arteries (PMID 35318036)
- Eugenol inhibits the reaction [barium chloride results in increased vasoconstriction], in Umbilical Arteries (PMID 35318036)
